hypothetical protein (PA5475)

Organism: Pseudomonas aeruginosa PAO1
Location: Cytoplasmic
Specific function: N-acetyltransferase activity